Platycodin D‐induced G2/M phase cell cycle arrest in cancer cells
Killing cancer with platycodin D through multiple mechanisms. Muhammad Khan, et al. J Cell Mol Med. 2016 Mar;20(3):389-402. PMC4759477, F3

A schematic representation of platycodin D‐induced G2/M phase cell cycle arrest in cancer cells. Platycodin D inhibits G2‐M phase transition by increasing the expression of transcription factor FOXO3a, p53, p21 and Weel, and decreasing the expression of MDM2 and induces M phase arrest by sustainable tubulin polymerization. Binding of ligand such as growth factor (EGF) to the growth factor receptor (EGFR) promotes the activation of downstream pro‐survival signalling pathways such as PI3K/AKT and MAPK/ERK pathways. Activated AKT and ERK translocate to the nucleus and inhibit the transcription of apoptosis promoting (Bim, FasL, TRAIL) and cell cycle regulatory genes (p21, p27) by phosphorylating FOXO3a and exporting it out of nucleus. ERK regulates the expression of MDM2 that ubiquitinates FOXO3a in response to ERK pathway activation leading to proteasomal degradation. Platycodin D induces G2/M phase arrest and apoptosis by increasing the expression of FOXO3a in nucleus by inhibiting AKT and ERK.

Text mining of the figure suggests these Homo sapiens genes: WEE1, MDM2, CDK1, CCNB1
